A drug

Properties
  Formula: C16H24N2O. HCl
  Exact mass: 296.1655
  Mol weight: 296.83

Efficacy
  Antiparkinsonian, Dopamine receptor agonist

Diseases
  Parkinson disease
  Restless legs syndrome

Targets
  DRD2
  DRD3
  DRD4

Pathways of the targets
  Neuroactive ligand-receptor interaction (hsa04080)
  Dopaminergic synapse (hsa04728)
  Parkinson disease (hsa05012)

Metabolism
  Enzyme: CYP1A2

Class
  Neuropsychiatric agent
  DG01472  Dopamine agonist
  DG01468  Dopamine D2-receptor agonist
  DG01967  Antiparkinson agent
  Metabolizing enzyme substrate
  DG01892  CYP1A2 substrate

Name of this drug: Ropinirole hydrochloride (JAN/USP)
KEGG drug D00784
Also called: Requip (TN)

Products
  ROPINIROLE (A-S Medication Solutions), ROPINIROLE (A-S Medication Solutions), ROPINIROLE (A-S Medication Solutions), ROPINIROLE (A-S Medication Solutions), ROPINIROLE (ASCLEMED USA), ROPINIROLE (Accord Healthcare), ROPINIROLE (Actavis Pharma), ROPINIROLE (Alembic Pharmaceuticals Limited), ROPINIROLE (Alembic Pharmaceuticals Limited), ROPINIROLE (Alembic Pharmaceuticals), ROPINIROLE (Alembic Pharmaceuticals), ROPINIROLE (Bionpharma), ROPINIROLE (Bryant Ranch Prepack), ROPINIROLE (Bryant Ranch Prepack), ROPINIROLE (Bryant Ranch Prepack), ROPINIROLE (Bryant Ranch Prepack), ROPINIROLE (Bryant Ranch Prepack), ROPINIROLE (Bryant Ranch Prepack), ROPINIROLE (Bryant Ranch Prepack), ROPINIROLE (Bryant Ranch Prepack), ROPINIROLE (Bryant Ranch Prepack), ROPINIROLE (Bryant Ranch Prepack), ROPINIROLE (Bryant Ranch Prepack), ROPINIROLE (Bryant Ranch Prepack), ROPINIROLE (Bryant Ranch Prepack), ROPINIROLE (Bryant Ranch Prepack), ROPINIROLE (Bryant Ranch Prepack), ROPINIROLE (Bryant Ranch Prepack), ROPINIROLE (Cardinal Health 107), ROPINIROLE (Coupler LLC), ROPINIROLE (Coupler LLC), ROPINIROLE (DIRECT RX), ROPINIROLE (Direct_Rx), ROPINIROLE (Direct_Rx), ROPINIROLE (Direct_Rx), ROPINIROLE (Dr. Reddys Laboratories Limited), ROPINIROLE (Elite Laboratories), ROPINIROLE (Glenmark Pharmaceuticals), ROPINIROLE (Major Pharmaceuticals), ROPINIROLE (Marlex Pharmaceuticals), ROPINIROLE (Preferred Pharmaceuticals), ROPINIROLE (REMEDYREPACK), ROPINIROLE (REMEDYREPACK), ROPINIROLE (REMEDYREPACK), ROPINIROLE (REMEDYREPACK), ROPINIROLE (Solco Healthcare US), ROPINIROLE HYDROCHLORIDE (A-S Medication Solutions), ROPINIROLE HYDROCHLORIDE (A-S Medication Solutions), ROPINIROLE HYDROCHLORIDE (American Health Packaging), ROPINIROLE HYDROCHLORIDE (AvKARE), ROPINIROLE HYDROCHLORIDE (AvPAK), ROPINIROLE HYDROCHLORIDE (Bryant Ranch Prepack), ROPINIROLE HYDROCHLORIDE (Bryant Ranch Prepack), ROPINIROLE HYDROCHLORIDE (Bryant Ranch Prepack), ROPINIROLE HYDROCHLORIDE (NCS HealthCare of KY), ROPINIROLE HYDROCHLORIDE (Northwind Health Company), ROPINIROLE HYDROCHLORIDE (Proficient Rx LP), ROPINIROLE HYDROCHLORIDE (SOLCO HEALTHCARE US), ROPINIROLE HYDROCHLORIDE (SOLCO HEALTHCARE US)

Classification
  Anatomical Therapeutic Chemical (ATC) classification > N NERVOUS SYSTEM > N04 ANTI-PARKINSON DRUGS > N04B DOPAMINERGIC AGENTS > N04BC Dopamine agonists > N04BC04 Ropinirole
  USP drug classification > Antiparkinson Agents > Dopamine Agonists > Ropinirole
  Therapeutic category of drugs in Japan > 1  Agents affecting nervous system and sensory organs > 11  Agents affecting central nervous system > 116  Antiparkinsonian agents > 1169  Others
  Drug groups > Neuropsychiatric agent > DG01472  Dopamine agonist > DG01468  Dopamine D2-receptor agonist > DG00862  Ropinirole
  Drug groups > Neuropsychiatric agent > DG01967  Antiparkinson agent > DG00862  Ropinirole
  Drug groups > Metabolizing enzyme substrate > DG01892  CYP1A2 substrate > DG00862  Ropinirole
  Target-based classification of drugs > G Protein-coupled receptors > Rhodopsin family > Dopamine > DRD2
  Target-based classification of drugs > G Protein-coupled receptors > Rhodopsin family > Dopamine > DRD3
  Target-based classification of drugs > G Protein-coupled receptors > Rhodopsin family > Dopamine > DRD4
  New drug approvals in Japan [br08318.html] > Drugs with new active ingredients
  Drug metabolizing enzymes and transporters [br08309.html] > Drug metabolizing enzymes

Comment
  Therapeutic category: 1169
  ATC code: N04BC04
  Chemical structure group: DG00862
  Product (DG00862): D00784<JP/US>

Cross-references
  CAS: 91374-20-8
  PubChem: 7847849
  ChEBI: 8889
  LigandBox: D00784
